Relations of Homo sapiens UBE2D3 in Comparative Toxicogenomics Database, through Pathway Commons
This database curates links between chemicals and genes. Its gene-to-gene pairs are inferred by rule, often only because both genes are linked to the same chemical, so the cited papers may not show a direct effect.

UBE2D3 has its expression controlled by NOG [PMID 27188386].
UBE2D3 is affected by 2-methylcholine [PMID 21179406]; Acetylglucosamine [PMID 18047607]; Arsenic [PMID 32525701]; N(alpha)-methyl-L-tryptophan [PMID 31054353]; Resveratrol [PMID 17804521]; Zinc deficiency [PMID 18593933]; acrolein [PMID 32699268]; acrylamide [PMID 32763439]; aflatoxin B1 [PMID 27153756]; alpha-pinene [PMID 32699268]; amiodarone [PMID 19774075]; aristolochic acid A [PMID 33212167]; benzo[a]pyrene diol epoxide I [PMID 20382639]; bisphenol A [PMID 21786754, 30903817, 34186270]; bisphenol F [PMID 34186270]; cadmium atom [PMID 23369406, 35301059, 37325564]; cadmium dichloride [PMID 21457566]; cannabidiol [PMID 28025562]; copper(II) sulfate [PMID 19549813]; dinophysistoxin 1 [PMID 28939011]; dorsomorphin [PMID 27188386]; doxorubicin [PMID 29803840]; ethanol [PMID 29432896]; formaldehyde [PMID 20655997]; ivermectin [PMID 32959892].
UBE2D3 is affected by levonorgestrel [PMID 19074003]; methylmercury chloride [PMID 28001369]; okadaic acid [PMID 28939011]; ozone [PMID 32699268]; paracetamol [PMID 21420995]; phenylmercury acetate [PMID 26272509, 27188386]; potassium chromate [PMID 22714537]; sodium arsenite [PMID 29301061]; testosterone undecanoate [PMID 19074003]; trichostatin A [PMID 24935251, 26272509, 27188386]; valproic acid [PMID 23179753, 27188386]; volatile organic compound [PMID 32699268].